# guanine nucleotide-binding protein subunit alpha-14
KEGG ortholog K04636
Symbol: GNA14

Pathways:
  Calcium signaling pathway (map04020)
  Hormone signaling (map04081)
  Chagas disease (map05142)
  Amoebiasis (map05146)

Functional classification:
  KEGG Orthology (KO) > Brite Hierarchies > Protein families: signaling and cellular processes > GTP-binding proteins
  GTP-binding proteins > Heterotrimeric G-proteins > Alpha Subunits > Alpha type 3 (Gq/11) [OT]

Genes in model organisms:
  Homo sapiens (human): GNA14
  Mus musculus (house mouse): Gna14
  Rattus norvegicus (rat): Gna14
  Danio rerio (zebrafish): gna14, gna14a

References:
  Milligan G and Kostenis E. Heterotrimeric G-proteins: a short history. Br J Pharmacol 147 Suppl 1:S46-55 (2006) doi:10.1038/sj.bjp.0706405
  Wettschureck N and Offermanns S. Mammalian G proteins and their cell type specific functions. Physiol Rev 85:1159-204 (2005) doi:10.1152/physrev.00003.2005
